MNXR193047: bile acid CoA-transferase

Reaction: choloyl-CoA (MNXM1104082) + 7alpha,12alpha-dihydroxy-3-oxochol-4-en-24-oate (MNXM735237) = cholate (MNXM1371683) + 7alpha,12alpha-dihydroxy-3-oxochol-4-en-24-oyl-CoA (MNXM8125)
Mass and charge balanced.
EC numbers: 2.8.3.25 (bile acid CoA-transferase)

The same reaction in each source database:
- MetaCyc RXN-21335: 7alpha,12alpha-dihydroxy-3-oxochol-4-en-24-oyl-CoA + cholate => 7alpha,12alpha-dihydroxy-3-oxochol-4-enoate + choloyl-CoA
